# Interleukin-17C receptor-ligand complex
Organism: Homo sapiens
Complex Portal accession: CPX-9207
Also called: Cytokine CX2 ligand-receptor complex; IL-17 signalosome; IL17C-IL17RA-IL17RE-ACT1 complex

Pro-inflammatory cytokine receptor which plays a key role in both adaptive and innate immunity. TRAF3IP2 polyubiquitinates TRAF6 (Q9Y4K3) leading to the recruitment of downstream molecules and the activation of NF-KB and the mitogen-activated protein kinase (MAPK) pathways. IL17C-IL17RE signalling also activates anti-apoptotic pathways via BCL2(P10415) and BCL2L1 (Q07817). While the prototypic IL17A is preferentially produced by immune cells, IL17C is predominantly produced by non-immune cells and its production is up-regulated in epethelial cells at an early stage in several diseases. IL17C mediates its effects through the IL17RA:IL17RE expressed by both epithelial and CD4+ type 17 helper cells. Unrestrained IL17C signalling is associated with autoimmune diseases and cancer progression, but it is also crucial for protection from fungal and bacterial infections such as Pseudomonas aeruginosa. IL17C is induced under hypoxic and hyperglycemic conditions and is thought to drive a pathogenic inflammatory response in kidney disease. IL17C may also be involved in the development of atherosclerosis, COPD and cystic fibrosis.

Properties: The IL17C homodimer is flanked by one IL17RA and one IL17RE subunit. Binding of the cytokine results in structural changes to the amino-terminal fibronectin type-III domain (D1) of IL17RA enabling dimerization through the formation of a sizable IL17RA-IL17RA interface.Initiation of IL17 dependent signalling requires the binding of the TRAF3IP2 adaptor molecule to IL17RA and IL17RE via the SEFIR domain present in those proteins. The exact stoichiometry of the TRAF3IP2 association is not known.

Gene Ontology: T-helper 17 type immune response (GO:0072538); plasma membrane (GO:0005886); interleukin-17 receptor activity (GO:0030368); protein K63-linked ubiquitination (GO:0070534)

Components:
- TRAF3IP2 (E3 ubiquitin ligase TRAF3IP2, UniProt O43734)
- IL17RE (Interleukin-17 receptor E, UniProt Q8NFR9), 2 copies
- IL17RA (Interleukin-17 receptor A, UniProt Q96F46), 2 copies
- IL17C (Interleukin-17C, UniProt Q9P0M4), 4 copies

Disease: Acute kidney tubular necrosis [EFO:1000794]:Acute kidney failure resulting from destruction of EPITHELIAL CELLS of the KIDNEY TUBULES. It is commonly attributed to exposure to toxic agents or renal ISCHEMIA following severe TRAUMA. Hypoxia and hyperglycemia is thought to induce IL-17C up-regulation with an elevation in the secretion of pro-inflammatory cytokines resulting in an inflammatory response interplay between tubular epithelium and the immune system to drive a pathogenic inflammatory response.; Chronic mucocutaneous candidiasis [CMC, MONDO:0015279, MONDO:0014642]. Rare mutations in IL-17 signalling genes (IL17RA, IL17RC, ACT1) are associated with CMC.
EC: 2.3.2.27
Reactome: R-HSA-6787823
Evidence: biological system reconstruction evidence based on inference from background scientific knowledge used in manual assertion (ECO:0005547)
References: PMID 34293699, PMID 32174926, PMID 37263138, PMID 30356086, PMID 28254169